Pathway: AMP biosynthesis via salvage pathway
Organism: Burkholderia orbicola (strain MC0-3)

Class: Purine metabolism

Sub-pathway: AMP from ADP
Step 1 of 1: Adenylate kinase, gene adk (Bcenmc03_2572), UniProt B1JXF8, EC 2.7.4.3
  AMP + ATP = 2 ADP [RHEA:12973]
  Location: Cytoplasm
  Evidence for the pathway: by sequence model

Sub-pathway: AMP from adenine
Step 1 of 1: Adenine phosphoribosyltransferase, gene apt (Bcenmc03_2795), UniProt B1JYN1, EC 2.4.2.7
  AMP + diphosphate = 5-phospho-alpha-D-ribose 1-diphosphate + adenine [RHEA:16609]
  Location: Cytoplasm
  Evidence for the pathway: by sequence model
